# (1R)-1,4,5,10-Tetrahydrophenazine-1-carboxylate + Oxygen <=> 5,10-Dihydrophenazine + Hydrogen peroxide + CO2
KEGG reaction R11572

Equation:
(1R)-1,4,5,10-Tetrahydrophenazine-1-carboxylate + Oxygen <=> 5,10-Dihydrophenazine + Hydrogen peroxide + CO2

Compounds:
Oxygen (C00007, O2)
CO2 (C00011, CO2)
Hydrogen peroxide (C00027, H2O2)
(1R)-1,4,5,10-Tetrahydrophenazine-1-carboxylate (C21413, C13H12N2O2)
5,10-Dihydrophenazine (C21475, C12H10N2)

Substrate-product pairs:
(1R)-1,4,5,10-Tetrahydrophenazine-1-carboxylate / 5,10-Dihydrophenazine (RC03476)

Pathways:
Phenazine biosynthesis (map00405)
Biosynthesis of secondary metabolites (map01110)

Comment:
spontaneous
